L-asparagine biosynthesis in Escherichia coli O81 (strain ED1a)

Class: Amino-acid biosynthesis

Sub-pathway: L-asparagine from L-aspartate (ammonia route)
Step 1 of 1: Aspartate--ammonia ligase, gene asnA (ECED1_4434), UniProt B7N247, EC 6.3.1.1
  L-aspartate + NH4(+) + ATP = L-asparagine + AMP + diphosphate + H(+) [RHEA:11372]
  Location: Cytoplasm
  Evidence for the pathway: by sequence model
